Methionine Metabolism
Source: PathBank, through Pathway Commons. Organism: Homo sapiens.
Genes (19): AHCY, AMD1, BHMT, CBS, CHDH, CTH, DNMT1, IL4I1, MARS1, MAT2A, MAT2B, MSRB2, MSRB3, MTAP, MTFMT, MTHFR, MTR, SHMT1, SRM
Small molecules (37): (6R)-5,10-methylenetetrahydrofolate(2-); 10-formyltetrahydrofolic acid; 2-oxobutanoic acid; 4-methylthio-2-oxobutanoic acid; 5'-S-methyl-5'-thioadenosine; 5,6,7,8-tetrahydrofolic acid; 5-methyltetrahydrofolic acid; ATP; L-cystathionine; L-cysteine; L-homoserine; L-methionine; L-serine; N,N-dimethylglycine; NAD(+); NADH; S-adenosyl-L-homocysteine; S-adenosyl-L-methionine; S-adenosylmethioninamine; S-methyl-5-thio-alpha-D-ribose 1-phosphate; acceptor; adenosine; adenosine 5'-monophosphate; ammonia; choline; diphosphate(4-); electron donor; glycine; glycine betaine; homocysteine; hydrogen peroxide; methionine S-oxide; phosphate(3-); putrescine; sarcosine; spermidine; water
These relations were computed from reaction records, so a cited paper may support only one of the underlying steps.

Network:
- AHCY catalyses a step that precedes the step catalysed by BHMT [PMID 2596825, 8798461, 9281325, 9586999, 12590576, 18457970 and 1 more]; CBS [PMID 681363, 1711890, 6456763, 7305945, 9586999, 10052942 and 4 more]; MTR [PMID 2407589, 2596825, 8968736, 8968737, 9013615, 9586999 and 3 more].
- AMD1 catalyses a step that precedes the step catalysed by SRM [PMID 2069720, 2460457, 8343131, 10029540, 11583147].
- BHMT catalyses a step that precedes the step catalysed by CBS, IL4I1, MTR; MARS1 [PMID 8798461, 11714285, 18457970]; MAT2A, MAT2B [PMID 8798461, 9175157, 9281325, 10514445, 10644686, 12163696 and 1 more].
- CBS catalyses a step that precedes the step catalysed by BHMT; CTH [PMID 681363, 6456763, 10052942, 10212249, 11524006, 19261609 and 1 more].
- Each of MAT2A, MAT2B catalyses a step that precedes the step catalysed by AMD1 [PMID 2460457, 9175157, 10029540, 10514445, 10644686, 11583147 and 1 more].
- MTAP catalyses a step that precedes the step catalysed by IL4I1, MARS1, MAT2A, MAT2B.
- MTFMT catalyses a step that precedes the step catalysed by SHMT1.
- MTHFR catalyses a step that precedes the step catalysed by MTR [PMID 2383427, 2407589, 9013615, 11929966, 29891918].
- MTR catalyses a step that precedes the step catalysed by IL4I1; MARS1 [PMID 2407589, 8968737, 9013615, 10978155, 11714285]; MAT2A, MAT2B [PMID 2407589, 8968736, 8968737, 9013615, 9175157, 10514445 and 3 more]; SHMT1 [PMID 2407589, 8505317, 8611185, 8968736, 9013615, 9038835].
- SHMT1 catalyses a step that precedes the step catalysed by CBS [PMID 681363, 8505317, 19531479]; MAT2A, MAT2B; MTHFR [PMID 2383427, 7726158, 8505317, 9753690, 11929966, 29891918].
- SRM catalyses a step that precedes the step catalysed by MTAP [PMID 2069720, 2543672, 2730590, 3091600, 6785752, 8343131 and 3 more].
- acceptor is consumed under control of CHDH [PMID 23906661].
- choline is consumed under control of CHDH [PMID 12951056, 14429690, 15321791, 23906661].
- water is consumed under control of MAT2A, MAT2B.
- S-adenosyl-L-methionine is consumed under control of AMD1 [PMID 2460457]; DNMT1 [PMID 1594447].
- ATP is consumed under control of MARS1, MAT2A, MAT2B.
- glycine is consumed under control of DNMT1.
- Each of S-adenosylmethioninamine, putrescine is consumed under control of SRM.
- Each of (6R)-5,10-methylenetetrahydrofolate(2-), NADH is consumed under control of MTHFR.
- 10-formyltetrahydrofolic acid is consumed under control of MTFMT.
- 5-methyltetrahydrofolic acid is consumed under control of MTR [PMID 8968736, 9013615].
- L-homoserine is consumed under control of CBS.
- L-methionine is consumed under control of IL4I1, MARS1, MAT2A, MAT2B, MSRB2, MSRB3.
- S-adenosyl-L-homocysteine is consumed under control of AHCY [PMID 2596825, 12590576, 26974671].
- L-serine is consumed under control of CBS; SHMT1 [PMID 8505317, 8611185, 9038835].
- homocysteine is consumed under control of BHMT, CBS; MTR [PMID 20532609].
- L-cystathionine is consumed under control of BHMT; CTH [PMID 10212249, 10727430, 15189131, 19261609].
- 5'-S-methyl-5'-thioadenosine is consumed under control of MTAP [PMID 2543672, 3091600, 6785752, 8687427, 16000004, 22464254].
- glycine betaine is consumed under control of BHMT [PMID 8798461, 9281325, 18230605, 18457970, 23665415].
- phosphate(3-) is consumed under control of MTAP.
- 5,6,7,8-tetrahydrofolic acid is consumed under control of SHMT1.
- Each of acceptor, choline is used to produce electron donor, glycine betaine.
- water is used to produce S-adenosyl-L-methionine, diphosphate(4-), phosphate(3-).
- S-adenosyl-L-methionine is used to produce sarcosine [PMID 10843803, 11810299]; S-adenosylmethioninamine; S-adenosyl-L-homocysteine [PMID 1528988, 1594447, 1847521, 1965190, 2001229, 2403362 and 29 more].
- ATP is used to produce S-adenosyl-L-methionine, adenosine 5'-monophosphate, diphosphate(4-), phosphate(3-).
- glycine is used to produce S-adenosyl-L-homocysteine, sarcosine [PMID 10843803, 11810299].
- Each of S-adenosylmethioninamine, putrescine is used to produce 5'-S-methyl-5'-thioadenosine, spermidine.
- (6R)-5,10-methylenetetrahydrofolate(2-) is used to produce 5-methyltetrahydrofolic acid [PMID 1119805, 2383427]; NAD(+).
- 10-formyltetrahydrofolic acid is used to produce 5,6,7,8-tetrahydrofolic acid.
- 5-methyltetrahydrofolic acid is used to produce L-methionine [PMID 8968736, 9013615]; 5,6,7,8-tetrahydrofolic acid.
- L-homoserine is used to produce L-cystathionine.
- L-methionine is used to produce 4-methylthio-2-oxobutanoic acid, S-adenosyl-L-methionine, ammonia, diphosphate(4-), hydrogen peroxide, methionine S-oxide, phosphate(3-); adenosine 5'-monophosphate [PMID 911815, 1874447, 1998498, 2176490, 2785919, 3170595 and 23 more].
- S-adenosyl-L-homocysteine is used to produce adenosine [PMID 2596825, 12590576]; homocysteine.
- NADH is used to produce 5-methyltetrahydrofolic acid, NAD(+).
- L-serine is used to produce water; (6R)-5,10-methylenetetrahydrofolate(2-), glycine [PMID 8505317, 8611185, 9038835]; L-cystathionine [PMID 681363, 9790750].
- homocysteine is used to produce 5,6,7,8-tetrahydrofolic acid, L-cystathionine, L-methionine, N,N-dimethylglycine, water.
- L-cystathionine is used to produce homocysteine; L-cysteine [PMID 10727430, 15189131]; 2-oxobutanoic acid [PMID 10212249, 19261609].
- Each of 5'-S-methyl-5'-thioadenosine, phosphate(3-) is used to produce L-methionine, S-methyl-5-thio-alpha-D-ribose 1-phosphate.
- glycine betaine is used to produce L-methionine, N,N-dimethylglycine [PMID 9281325].
- 5,6,7,8-tetrahydrofolic acid is used to produce (6R)-5,10-methylenetetrahydrofolate(2-), glycine.
- AHCY controls production of adenosine [PMID 1711890, 2596825, 7305945, 9586999, 12590576, 18769049]; homocysteine [PMID 18487201].
- AMD1 controls production of S-adenosylmethioninamine.
- BHMT controls production of L-methionine, N,N-dimethylglycine [PMID 9281325]; homocysteine.
- CBS controls production of water; L-cystathionine [PMID 10052942, 11524006].
- CHDH controls production of electron donor, glycine betaine.
- CTH controls production of L-cysteine [PMID 10727430, 15189131]; 2-oxobutanoic acid [PMID 6456763, 10212249, 11578145, 16037612, 16444005, 19261609].
- DNMT1 controls production of sarcosine; S-adenosyl-L-homocysteine [PMID 1594447].
- IL4I1 controls production of ammonia, hydrogen peroxide [PMID 17356132]; 4-methylthio-2-oxobutanoic acid.
- MARS1 controls production of adenosine 5'-monophosphate, diphosphate(4-).
- Each of MAT2A, MAT2B controls production of S-adenosyl-L-methionine, diphosphate(4-), phosphate(3-).
- Each of MSRB2, MSRB3 controls production of methionine S-oxide.
- MTAP controls production of L-methionine, S-methyl-5-thio-alpha-D-ribose 1-phosphate.
- MTFMT controls production of 5,6,7,8-tetrahydrofolic acid.
- MTHFR controls production of 5-methyltetrahydrofolic acid [PMID 7647779, 9719624]; NAD(+).
- MTR controls production of L-methionine [PMID 8968736, 9013615]; 5,6,7,8-tetrahydrofolic acid.
- SHMT1 controls production of glycine [PMID 627563, 8505317, 8611185, 9038835]; (6R)-5,10-methylenetetrahydrofolate(2-) [PMID 8505317, 8611185, 9038835].
- SRM controls production of spermidine; 5'-S-methyl-5'-thioadenosine [PMID 2069720, 2730590, 8343131].
- acceptor reacts with choline.
- water reacts with ATP, L-methionine.
- S-adenosyl-L-methionine reacts with glycine [PMID 10843803, 11810299].
- ATP reacts with L-methionine.
- S-adenosylmethioninamine reacts with putrescine.
- (6R)-5,10-methylenetetrahydrofolate(2-) reacts with NADH.
- 5-methyltetrahydrofolic acid reacts with homocysteine.
- L-homoserine reacts with L-serine.
- L-serine reacts with 5,6,7,8-tetrahydrofolic acid, homocysteine.
- homocysteine reacts with glycine betaine.
- 5'-S-methyl-5'-thioadenosine reacts with phosphate(3-).
- Found in complexes with one another: MAT2A, MAT2B [PMID 14681455, 25075345].